RAN (Homo sapiens): relations recorded in PhosphoSitePlus

RAN has its phosphorylation controlled by PAK4 [PMID 16930555, 20068231, 20363803, 20805321, 21406692, 21712546 and 6 more]; PLK1 [PMID 16930555, 20068231, 20363803, 20805321, 21406692, 21712546 and 6 more].